Organisms with evidence: Bacteroides fragilis NCTC 9343, Streptococcus pneumoniae, Treponema denticola, Homo sapiens, Saccharomyces cerevisiae, Glycine max, Lathyrus oleraceus, Bacillus spizizenii str. W23, Staphylococcus aureus, Bacillus subtilis subsp. subtilis str. 168, Streptomyces sp. XZQH13, Acholeplasma laidlawii
Source: MetaCyc
The source copy stores no step order; order and directions below are inferred from shared metabolites.

Steps:
1. UDP-2-acetamido-4-amino-2,4,6-trideoxy-α-D-galactose + di-trans,octa-cis-undecaprenyl phosphate => 2-acetamido-4-amino-2,4,6-trideoxy-α-D-galactosyl-diphospho-ditrans,octacis-undecaprenol + UMP (EC 2.7.8.-)
   enzyme: UDP-acetamido-4-amino-6-deoxygalactopyranose transferase [Bacteroides fragilis], encoded by wcfS (Q5LFK3); located in inner membrane (sensu Gram-negative Bacteria)
   enzyme: undecaprenyl-phosphate 2-acetamido-4-amino-2,4,6-trideoxy-α-D-galactose phosphotransferase [Streptococcus pneumoniae], encoded by spr1655 (Q8DNL5)
2. UDP-α-D-glucose + 2-acetamido-4-amino-2,4,6-trideoxy-α-D-galactosyl-diphospho-ditrans,octacis-undecaprenol => Glc-AATGal-PP-undecaprenol + UDP + H+ (EC 2.4.1.-)
   enzyme: AATGal-PP-lipid glucosyltransferase [Streptococcus pneumoniae], encoded by spr0091 (Q8DRJ3)
3. Glc-AATGal-PP-undecaprenol + CDP-ribitol => (Rib-ol)-P-Glc-AATGal-PP-undecaprenol + CMP + H+ (EC 2.7.8.-)
   enzyme: Glc-AATGal-PP-undecaprenol phosphoribityltransferase [Streptococcus pneumoniae], encoded by licD3 (Q8DPD7)
4. UDP-N-acetyl-α-D-galactosamine + (Rib-ol)-P-Glc-AATGal-PP-undecaprenol => GalNAc-(Rib-ol)-P-Glc-AATGal-PP-undecaprenol + UDP + H+ (EC 2.4.1.-)
   enzyme: Rbo-P-Glc-AATGal-PP-undecaprenol N-acetyl-D-galactosamine transferase [Streptococcus pneumoniae], encoded by spr1223 (Q8DPD9)
5. UDP-N-acetyl-α-D-galactosamine + GalNAc-(Rib-ol)-P-Glc-AATGal-PP-undecaprenol => GalNAc-GalNAc-(Rib-ol)-P-Glc-AATGal-PP-undecaprenol + UDP + H+ (EC 2.4.1.-)
   enzyme: GalNAc-Rbo-P-Glc-AATGal-PP-undecaprenol N-acetyl-D-galactosamine transferase [Streptococcus pneumoniae], encoded by spr1224 (Q8DPD8)
6. choline [out] => choline
   enzyme: choline transporter, gene not recorded
7. choline + ATP => H+ + phosphocholine + ADP (EC 2.7.1.32)
   enzyme: choline kinase [Treponema denticola], encoded by licCA (Q7WYX5)
   enzyme: choline kinase [Homo sapiens], encoded by CHKA (P35790); cofactors: Mg2+; inhibited by hemicholinium-3
   enzyme: choline kinase [Saccharomyces cerevisiae], encoded by CKI1 (YLR133W); cofactors: Mg2+; inhibited by Hg2+, ADP, Cu2+
   enzyme: choline kinase, gene not recorded
   enzyme: choline kinase, gene not recorded; inhibited by N-dimethylethanolamine (competitive)
   enzyme: choline kinase [Streptococcus pneumoniae], encoded by licA (Q8DPI4); cofactors: Mg2+; located in cytosol
   enzyme: choline kinase [Glycine max], encoded by GmCK1, GmCK2
8. CTP + phosphocholine + H+ => CDP-choline + diphosphate (EC 2.7.7.15)
   enzyme: choline-phosphate cytidylyltransferase [Homo sapiens], encoded by PCYT1A (P49585); located in membrane
   enzyme: choline-phosphate cytidylyltransferase [Saccharomyces cerevisiae], encoded by PCT1 (YGR202C)
   enzyme: choline-phosphate cytidylyltransferase [Streptococcus pneumoniae], encoded by licC (spr1145); cofactors: Mg2+; inhibited by Ca2+; located in cytosol
   enzyme: cholinephosphate cytidylyltransferase, gene not recorded (protein cholinephosphate cytidylyltransferase subunit)
   enzyme: cholinephosphate cytidylyltransferase, gene not recorded; activated by (indol-3-yl)acetate
   enzyme: CTP:phosphocholine cytidylyltransferase [Treponema denticola], encoded by licCA (Q7WYX5)
   enzyme: cholinephosphate cytidylyltransferase [Pisum sativum], encoded by PCT2
9. CDP-choline + GalNAc-GalNAc-(Rib-ol)-P-Glc-AATGal-PP-undecaprenol => (Chol-P-GalNAc)-GalNAc-(Rib-ol)-P-Glc-AATGal-PP-undecaprenol + CMP + H+ (EC 2.7.8.-)
   enzyme: GalNAc-GalNAc-Rbo-P-Glc-AATGal-PP-undecaprenol phosphocholine transferase [Streptococcus pneumoniae], encoded by licD1 (Q8DPI0)
   follows step 5
10. CDP-choline + (Chol-P-GalNAc)-GalNAc-(Rib-ol)-P-Glc-AATGal-PP-undecaprenol => (Chol-P-GalNAc)-(Chol-P-GalNAc)-(Rib-ol)-P-Glc-AATGal-PP-undecaprenol + CMP + H+ (EC 2.7.8.-)
   enzyme: (Chol-P-GalNAc)-GalNAc-Rbo-P-Glc-AATGal-PP-undecaprenol phosphocholine transferase [Streptococcus pneumoniae], encoded by licD2 (Q8CWR1)
   follows step 8
11. 2 (Chol-P-GalNAc)-(Chol-P-GalNAc)-(Rib-ol)-P-Glc-AATGal-PP-undecaprenol => [(Chol-P-GalNAc)-(Chol-P-GalNAc)-(Rib-ol)-P-Glc-AATGal]n-PP-undecaprenol + di-trans,octa-cis-undecaprenyl diphosphate + H+ (EC 2.7.8.-)
   enzyme: type IV lipoteichoic acid polymerase [Streptococcus pneumoniae], encoded by spr1222 (Q8CYN0)
12. UDP-N-acetyl-α-D-galactosamine + [(Chol-P-GalNAc)-(Chol-P-GalNAc)-(Rib-ol)-P-Glc-AATGal]n-PP-undecaprenol => [(Chol-P-GalNAc)-(Chol-P-GalNAc)-(GalNAc-Rib-ol)-P-Glc-AATGal]n-PP-undecaprenol + UDP + H+ (EC 2.4.1.-)
   no enzyme is linked to this step in the database
13. [(Chol-P-GalNAc)-(Chol-P-GalNAc)-(GalNAc-Rib-ol)-P-Glc-AATGal]n-PP-undecaprenol => [(Chol-P-GalNAc)-(Chol-P-GalNAc)-(GalNAc-Rib-ol)-P-Glc-AATGal]n-PP-undecaprenol [out]
   enzyme: type IV teichoic acid floppase, gene not recorded
14. 2-O-D-alanyl-1-O-phosphatidylglycerol + [(Chol-P-GalNAc)-(Chol-P-GalNAc)-(GalNAc-Rib-ol)-P-Glc-AATGal]n-PP-undecaprenol => an L-1-phosphatidyl-sn-glycerol + [(Chol-P-GalNAc)-(Chol-P-GalNAc)-(D-Ala-Rib-ol)-P-Glc-AATGal]n-PP-undecaprenol (EC 2.3.1.M32)
   enzyme: PG:teichoic acid D-alanyltransferase [Streptococcus pneumoniae], encoded by dltB (Q8DN12)
   follows step 15, 12
15. a D-alanyl-[D-alanyl carrier protein] + an L-1-phosphatidyl-sn-glycerol [out] => 2-O-D-alanyl-1-O-phosphatidylglycerol [out] + a holo [D-alanyl carrier protein] (EC 2.3.2.M5)
   enzyme: D-alanine carrier protein:PG D-alanyltransferase [Bacillus subtilis], encoded by dltD (E0TWR9), dltD (BSU38530)
   enzyme: D-alanine carrier protein:PG D-alanyltransferase [Streptococcus pneumoniae], encoded by dltD (Q8DN13)
   enzyme: D-alanine carrier protein:PG D-alanyltransferase [Staphylococcus aureus], encoded by dltD (SAOUHSC_00872)
   follows step 16
16. ATP + D-alanine + a holo [D-alanyl carrier protein] => a D-alanyl-[D-alanyl carrier protein] + AMP + diphosphate (EC 6.2.1.54)
   enzyme: D-alanine--[D-alanyl carrier protein] ligase [Streptococcus pneumoniae], encoded by dltA (spr1982)
   enzyme: D-alanine--[D-alanyl carrier protein] ligase [Staphylococcus aureus], encoded by dltA (SAOUHSC_00869)
   enzyme: D-alanine--[D-alanyl carrier protein] ligase [Streptomyces sp. XZQH13], encoded by astC (A0A023J9T3)
   enzyme: D-alanine--[D-alanyl carrier protein] ligase [Bacillus subtilis], encoded by dltA (BSU38500); located in cytosol
   enzyme: D-alanine--[D-alanine carrier protein] ligase [Bacillus subtilis], encoded by dltA (E0TWR6)
17. UDP-α-D-glucose + a 1,2-diacyl-sn-glycerol => a 1,2-diacyl-3-O-(α-D-glucopyranosyl)-sn-glycerol + UDP + H+ (EC 2.4.1.337)
   enzyme: α-monoglucosyldiacylglycerol synthase [Acholeplasma laidlawii], encoded by mgs (Q93P60); cofactors: Mg2+
   enzyme: 1,2-diacylglycerol 3-α-glucosyltransferase [Streptococcus pneumoniae], encoded by spr0982; activated by an L-1-phosphatidyl-sn-glycerol
18. [(Chol-P-GalNAc)-(Chol-P-GalNAc)-(D-Ala-Rib-ol)-P-Glc-AATGal]n-PP-undecaprenol + a 1,2-diacyl-3-O-(α-D-glucopyranosyl)-sn-glycerol => type IV lipoteichoic acid + di-trans,octa-cis-undecaprenyl diphosphate + H+ (EC 2.7.8.M1)
   enzyme: polyisoprenyl-teichoic acid--peptidoglycan teichoic acid transferase [Streptococcus pneumoniae], encoded by cps2A (Q8CWU2), Psr (Q8DPD6), lytR (Q8DNG0); cofactors: Mg2+
   follows step 14

Genes (28): wcfS, spr1655, spr0091, licD3, spr1223, spr1224, licCA, CHKA, CKI1, licA, GmCK1, GmCK2, PCYT1A, PCT1, licC, PCT2, licD1, licD2, spr1222, dltB, dltD, dltA, astC, mgs, spr0982, cps2A, Psr, lytR

This is the pathway type IV lipoteichoic acid biosynthesis (S. pneumoniae)

Identifier: PWY-7818
Pathway class: Teichoic Acid Biosynthesis
Expected taxonomic range: Bacillota
